Decanoic acid
KEGG compound C01571
Also called: Decanoate; Decylic acid; n-Capric acid

[Properties]
- Formula: C10H20O2
- Exact mass: 172.1463
- Mol weight: 172.26

[Reactions]
- Decanoyl-[acp] + H2O <=> Acyl-carrier protein + Decanoic acid (R08158, EC 3.1.2.21)

[Pathways]
- Fatty acid biosynthesis (map00061)
- Metabolic pathways (map01100)

[Classification]
- Compounds with biological roles > Lipids > Fatty acids > Saturated fatty acids
- Lipids > FA  Fatty acyls > FA01 Fatty Acids and Conjugates > FA0101 Straight chain fatty acids
- Phytochemical compounds > Fatty acids related compounds > Fatty acids > Saturated fatty acids

[Cross-references]
- CAS: 334-48-5
- PubChem: 4728
- LIPIDMAPS: LMFA01010010
- KNApSAcK: C00001213
- PDB-CCD: DKA[PDBj]
- NIKKAJI: J2.575E
